Caption: Metabolic pathway for CoA biosynthesis from pantothenate (vitamin B5). Enzymes: (A) pantothenate kinase (rate-limiting); (B) phosphopantothenoyl cysteine synthetase; (C) phosphopantothenoyl cysteine decarboxylase; (D) phosphopantetheine adenylyltransferase; (E) dephospho-CoA kinase. [13C] and [15N] atoms are marked in red.
Paper: Stable Isotope Labeling by Essential Nutrients in Cell Culture for Preparation of Labeled Coenzyme A and Its Thioesters. Sankha S. Basu, et al. Anal Chem. 2011 Feb 15;83(4):1363-1369. PMC3048769, F1
Pathway figure: Metabolic pathway for CoA biosynthesis from pantothenate (vitamin B5)
